MNXR154873: Autotrophic Biomass Growth

Reaction: 0.63107 diphosphate [side 1] + 53.35 ADP [side 1] + 53.3462 phosphate [side 1] = BIOMASS [side 1] + 0.0016142 gamma-carotene [side 1] + 0.025228 Peptidoglycan [side 2] + 4.4667e-05 NADH [side 1] + 0.13735 UTP [side 1] + 0.0002233 (6R)-5,10-methylene-5,6,7,8-tetrahydrofolate [side 1] + 0.000223 (6R)-10-formyltetrahydrofolate [side 1] + 0.13259 GTP [side 1] + 0.1241 CTP [side 1] + 0.00022333 (6S)-5,6,7,8-tetrahydrofolate [side 1] + 0.000279 acetyl-CoA [side 1] + 0.000223 adenosylcob(III)alamin [side 1] + 9.8267e-05 succinyl-CoA [side 1] + 0.39075 L-alanine [side 1] + 3.1267e-05 malonyl-CoA [side 1] + 0.52501 L-leucine [side 1] + 0.000223 Fe(II)-heme o [side 1] + 0.085649 L-histidine [side 1] + 0.18658 L-asparagine [side 1] + 0.0034222 all-trans-beta-carotene [side 1] + 0.23611 L-proline [side 1] + 0.03327 putrescine [side 1] + 0.0067443 spermidine [side 1] + 0.004512 Ca(2+) [side 1] + 0.000223 S-adenosyl-L-methionine [side 1] + 0.000223 (6S)-5-methyl-5,6,7,8-tetrahydrofolate [side 1] + 0.0002233 FAD [side 1] + 0.1926 L-lysine [side 1] + 0.0016444 phylloquinone [side 1] + 0.23149 L-aspartate [side 1] + 0.0029056 all-trans-zeaxanthin [side 1] + 5.353e-05 undecaprenyl diphosphate [side 1] + 0.025228 lipid A disaccharide (E. coli) [side 1] + 0.006816 Fe(2+) [side 1] + 0.006816 Fe(3+) [side 1] + 0.25278 L-threonine [side 1] + 0.023887 Sulfoquinovosyldiacylglycerol (n-C16 0) [side 1] + 0.0017653 1,2-Diacyl-3-beta-D-galactosyl-sn-glycerol (n-C16 1) [side 1] + 0.030329 1,2-Diacyl-3-beta-D-galactosyl-sn-glycerol (n-C16) [side 1] + 7.8137e-05 1,2-Diacyl-3-beta-D-galactosyl-sn-glycerol (n-C18 0) [side 1] + 0.00072349 1,2-Diacyl-3-beta-D-galactosyl-sn-glycerol (n-C18 1) [side 1] + 0.00072349 1,2-Diacyl-3-beta-D-galactosyl-sn-glycerol (n-C18 1) [side 1] + 0.0096572 1,2-Diacyl-3-beta-D-galactosyl-sn-glycerol (n-C18 2) [side 1] + 0.014397 1,2-Diacyl-3-beta-D-galactosyl-sn-glycerol (n-C18 3) [side 1] + 7.2349e-05 1,2-Diacyl-3-beta-D-galactosyl-sn-glycerol (n-C18 3) [side 1] + 0.00043409 1,2-Diacyl-3-beta-D-galactosyl-sn-glycerol (n-C18 4) [side 1] + 0.0015338 Digalactosyl-diacylglycerol(n-C16 1) [side 1] + 0.020767 Digalactosyl-diacylglycerol(n-C16) [side 1] + 0.0003552 Digalactosyl-diacylglycerol(n-C18 0) [side 1] + 0.00046418 Digalactosyl-diacylglycerol(n-C18 1) [side 1] + 0.00046418 Digalactosyl-diacylglycerol(n-C18 1) [side 1] + 0.0053017 Digalactosyl-diacylglycerol(n-C18 2) [side 1] + 0.011532 Digalactosyl-diacylglycerol(n-C18 3) [side 1] + 0.00015136 Digalactosyl-diacylglycerol(n-C18 3) [side 1] + 0.00062563 Digalactosyl-diacylglycerol(n-C18 4) [side 1] + 1e-06 Phosphatidylglycerol (dioctadec-6-9-12-15-tetraenoyl, n-C18 4) [side 1] + 1e-06 Phosphatidylglycerol (dioctadec-6-9-12-trienoyl, n-C18 3) [side 1] + 0.0012947 Phosphatidylglycerol (dioctadec-9-12-15-trienoyl, n-C18 3) [side 1] + 0.0051823 Phosphatidylglycerol (dioctadec-9-12-dienoyl, n-C18 2) [side 1] + 0.00051025 Phosphatidylglycerol (dioctadec-9-enoyl, n-C18 1) [side 1] + 0.0027596 Sulfoquinovosyldiacylglycerol (n-C16 1) [side 1] + 0.00052434 Sulfoquinovosyldiacylglycerol (n-C18 0) [side 1] + 0.0030684 Sulfoquinovosyldiacylglycerol (n-C18 1) [side 1] + 0.0030684 Sulfoquinovosyldiacylglycerol (n-C18 1) [side 1] + 0.0081564 Sulfoquinovosyldiacylglycerol (n-C18 2) [side 1] + 0.00025246 Sulfoquinovosyldiacylglycerol (n-C18 3) [side 1] + 0.00034956 Sulfoquinovosyldiacylglycerol (n-C18 3) [side 1] + 1e-06 Sulfoquinovosyldiacylglycerol (n-C18 4) [side 1] + 0.31019 L-valine [side 1] + 0.003029 Mn(2+) [side 1] + 0.00022333 heme b [side 1] + 0.00022333 riboflavin [side 1] + 0.00026324 (+)-alpha-tocopherol [side 1] + 0.003787 Na(+) [side 1] + 0.026311 dATP [side 1] + 0.33982 glycine [side 1] + 0.000223 chorismate [side 1] + 0.024092 dGTP [side 1] + 0.0025182 echinenone [side 1] + 0.024022 dCTP [side 1] + 0.25602 L-glutamine [side 1] + 0.026402 dTTP [side 1] + 53.4862 ATP [side 1] + 1.4478e-05 beta-tocopherol [side 1] + 0.000223 glutathione [side 1] + 0.00022376 delta-tocopherol [side 1] + 0.003787 sulfate [side 1] + 0.00011167 NADP(+) [side 1] + 0.0075733 Mg(2+) [side 1] + 0.0030293 molybdate [side 1] + 0.0001675 CoA [side 1] + 0.28889 L-isoleucine [side 1] + 0.003008 Zn(2+) [side 1] + 0.01136 NH4(+) [side 1] + 0.003008 Cu(2+) [side 1] + 0.00051025 Phosphatidylglycerol (dioctadec-11-enoyl, n-C18:1) [side 1] + 1.4478e-05 Gamma-Tocopherol [side 1] + 0.0079965 dipalmitoyl phosphatidylglycerol [side 1] + 0.021191 Chlorophyll a [side 1] + 0.00027416 distearoyl phosphatidylglycerol [side 1] + 0.26713 L-serine [side 1] + 0.000223 Heme A [side 1] + 0.045834 L-cysteine [side 1] + 0.21031 Glycogen [side 1] + 0.000335 NADPH [side 1] + 0.090279 L-methionine [side 1] + 0.23195 L-arginine [side 1] + 0.00013632 Phosphatidylglycerol (dihexadec-9-enoyl, n-C16:1) [side 1] + 0.27871 L-glutamate [side 1] + 0.071297 L-tryptophan [side 1] + 0.18473 L-phenylalanine [side 1] + 0.13426 L-tyrosine [side 1] + 0.0017867 NAD(+) [side 1] + 0.0030293 Co(2+) [side 1] + 0.1692 K(+) [side 1] + 48.7499 H2O [side 1]
Not balanced or not checked. Transport between compartments.
Compounds:
- diphosphate (MNXM11; chebi:33019), HO7P2, charge -3, SMILES [H]OP(=O)([O-])OP(=O)([O-])[O-]
- ADP (MNXM40333; chebi:456216), C10H12N5O10P2, charge -3, SMILES NC1=NC=NC2=C1N=CN2[C@@H]1O[C@H](COP(=O)([O-])OP(=O)([O-])[O-])[C@@H](O)[C@H]1O
- phosphate (MNXM9; chebi:43474), HO4P, charge -2, SMILES [H]OP(=O)([O-])[O-]
- BIOMASS (BIOMASS; mnx:BIOMASS)
- gamma-carotene (MNXM1048; chebi:27740), C40H56, charge 0, SMILES CC(C)=CCC/C(C)=C/C=C/C(C)=C/C=C/C(C)=C/C=C/C=C(C)/C=C/C=C(C)/C=C/C1=C(C)CCCC1(C)C
- Peptidoglycan (MNXM1092936; biggM:e11)
- NADH (MNXM10; chebi:57945), C21H27N7O14P2, charge -2, SMILES NC(=O)C1=CN([C@@H]2O[C@H](COP(=O)([O-])OP(=O)([O-])OC[C@H]3O[C@@H](N4C=NC5=C4N=CN=C5N)[C@H](O)[C@@H]3O)[C@@H](O)[C@H]2O)C=CC1
- UTP (MNXM1101474; chebi:46398), C9H11N2O15P3, charge -4, SMILES O=C1C=CN([C@@H]2O[C@H](COP(=O)([O-])OP(=O)([O-])OP(=O)([O-])[O-])[C@@H](O)[C@H]2O)C(=O)N1
- (6R)-5,10-methylene-5,6,7,8-tetrahydrofolate (MNXM1102150; chebi:15636), C20H21N7O6, charge -2, SMILES NC1=NC2=C(C(=O)N1)N1CN(C3=CC=C(C(=O)N[C@@H](CCC(=O)[O-])C(=O)[O-])C=C3)C[C@H]1CN2
- (6R)-10-formyltetrahydrofolate (MNXM1102376; chebi:195366), C20H21N7O7, charge -2, SMILES NC1=NC2=C(N[C@@H](CN(C=O)C3=CC=C(C(=O)N[C@@H](CCC(=O)[O-])C(=O)[O-])C=C3)CN2)C(=O)N1
- GTP (MNXM1103553; chebi:37565), C10H12N5O14P3, charge -4, SMILES NC1=NC2=C(N=CN2[C@@H]2O[C@H](COP(=O)([O-])OP(=O)([O-])OP(=O)([O-])[O-])[C@@H](O)[C@H]2O)C(=O)N1
- CTP (MNXM1103718; chebi:37563), C9H12N3O14P3, charge -4, SMILES NC1=NC(=O)N([C@@H]2O[C@H](COP(=O)([O-])OP(=O)([O-])OP(=O)([O-])[O-])[C@@H](O)[C@H]2O)C=C1
- (6S)-5,6,7,8-tetrahydrofolate (MNXM1103936; chebi:57453), C19H21N7O6, charge -2, SMILES NC1=NC2=C(N[C@@H](CNC3=CC=C(C(=O)N[C@@H](CCC(=O)[O-])C(=O)[O-])C=C3)CN2)C(=O)N1
- acetyl-CoA (MNXM1104266; chebi:57288), C23H34N7O17P3S, charge -4, SMILES CC(=O)SCCNC(=O)CCNC(=O)[C@H](O)C(C)(C)COP(=O)([O-])OP(=O)([O-])OC[C@H]1O[C@@H](N2C=NC3=C2N=CN=C3N)[C@H](O)[C@@H]1OP(=O)([O-])[O-]
- adenosylcob(III)alamin (MNXM1104551; chebi:18408), C72H100CoN18O17P, charge 0, SMILES CC1=CC2=C(C=C1C)[N+]1=CN2[C@H]2O[C@H](CO)[C@@H](OP(=O)([O-])O[C@H](C)CNC(=O)CC[C@@]3(C)C4=C(C)C5=[N+]6C(=CC7=[N+]8C(=C(C)C9=[N+]%10[C@@](C)([C@@H]([C@@H]3CC(N)=O)N4[Co-3]168%10C[C@H]1O[C@@H](N3C=NC4=C3N=CN=C4N)[C@H](O)[C@@H]1O)[C@@](C)(CC(N)=O)[C@@H]9CCC(N)=O)[C@@](C)(CC(N)=O)[C@@H]7CCC(N)=O)C(C)(C)[C@@H]5CCC(N)=O)[C@H]2O
- succinyl-CoA (MNXM1104774; chebi:57292), C25H35N7O19P3S, charge -5, SMILES CC(C)(COP(=O)([O-])OP(=O)([O-])OC[C@H]1O[C@@H](N2C=NC3=C2N=CN=C3N)[C@H](O)[C@@H]1OP(=O)([O-])[O-])[C@@H](O)C(=O)NCCC(=O)NCCSC(=O)CCC(=O)[O-]
- L-alanine (MNXM1105732; chebi:57972), C3H7NO2, charge 0, SMILES C[C@H]([NH3+])C(=O)[O-]
- malonyl-CoA (MNXM1106093; chebi:57384), C24H33N7O19P3S, charge -5, SMILES CC(C)(COP(=O)([O-])OP(=O)([O-])OC[C@H]1O[C@@H](N2C=NC3=C2N=CN=C3N)[C@H](O)[C@@H]1OP(=O)([O-])[O-])[C@@H](O)C(=O)NCCC(=O)NCCSC(=O)CC(=O)[O-]
- L-leucine (MNXM1106761; chebi:57427), C6H13NO2, charge 0, SMILES CC(C)C[C@H]([NH3+])C(=O)[O-]
- Fe(II)-heme o (MNXM1107744; chebi:60530), C49H56FeN4O5, charge -2, SMILES C=CC1=C(C)C2=[N+]3C1=CC1=C(C)C(CCC(=O)[O-])=C4C=C5C(CCC(=O)[O-])=C(C)C6=[N+]5[Fe-2]3(N3C(=C6)C(C)=C([C@@H](O)CC/C=C(\C)CC/C=C(\C)CCC=C(C)C)C3=C2)N14
- L-histidine (MNXM1107769; chebi:57595), C6H9N3O2, charge 0, SMILES [NH3+][C@@H](CC1=CNC=N1)C(=O)[O-]
- L-asparagine (MNXM1107821; chebi:58048), C4H8N2O3, charge 0, SMILES NC(=O)C[C@H]([NH3+])C(=O)[O-]
- all-trans-beta-carotene (MNXM1108250; chebi:17579), C40H56, charge 0, SMILES CC1=C(/C=C/C(C)=C/C=C/C(C)=C/C=C/C=C(C)/C=C/C=C(C)/C=C/C2=C(C)CCCC2(C)C)C(C)(C)CCC1
- L-proline (MNXM114; chebi:60039), C5H9NO2, charge 0, SMILES O=C([O-])[C@@H]1CCC[NH2+]1
- putrescine (MNXM118; chebi:326268), C4H14N2, charge 2, SMILES [NH3+]CCCC[NH3+]
- spermidine (MNXM124; chebi:57834), C7H22N3, charge 3, SMILES [NH3+]CCCC[NH2+]CCC[NH3+]
- Ca(2+) (MNXM128; chebi:29108), Ca, charge 2, SMILES [Ca+2]
- S-adenosyl-L-methionine (MNXM1363767; chebi:59789), C15H23N6O5S, charge 1, SMILES C[S+](CC[C@H]([NH3+])C(=O)[O-])C[C@H]1O[C@@H](N2C=NC3=C2N=CN=C3N)[C@H](O)[C@@H]1O
- (6S)-5-methyl-5,6,7,8-tetrahydrofolate (MNXM1363963; chebi:18608), C20H23N7O6, charge -2, SMILES CN1C2=C(N=C(N)NC2=O)NC[C@@H]1CNC1=CC=C(C(=O)N[C@@H](CCC(=O)[O-])C(=O)[O-])C=C1
- FAD (MNXM1364149; chebi:57692), C27H33N9O15P2, charge 0, SMILES CC1=CC2=C(C=C1C)N(C[C@H](O)[C@H](O)[C@H](O)COP(=O)(O)OP(=O)(O)OC[C@H]1O[C@@H](N3C=NC4=C3N=CN=C4N)[C@H](O)[C@@H]1O)C1=NC(=O)NC(=O)C1=N2
- L-lysine (MNXM1364268; chebi:32551), C6H15N2O2, charge 1, SMILES [NH3+]CCCC[C@H]([NH3+])C(=O)[O-]
- phylloquinone (MNXM1364296; chebi:18067), C31H46O2, charge 0, SMILES CC1=C(C/C=C(\C)CCC[C@H](C)CCC[C@H](C)CCCC(C)C)C(=O)C2=C(C=CC=C2)C1=O
- L-aspartate (MNXM1364497; chebi:29991), C4H6NO4, charge -1, SMILES [NH3+][C@@H](CC(=O)[O-])C(=O)[O-]
- all-trans-zeaxanthin (MNXM1364630; chebi:27547), C40H56O2, charge 0, SMILES CC1=C(/C=C/C(C)=C/C=C/C(C)=C/C=C/C=C(C)/C=C/C=C(C)/C=C/C2=C(C)C[C@@H](O)CC2(C)C)C(C)(C)C[C@H](O)C1
- undecaprenyl diphosphate (MNXM1364680; chebi:53042), C55H92O7P2, charge 0, SMILES CC(C)=CCCC(C)=CCCC(C)=CCCC(C)=CCCC(C)=CCCC(C)=CCCC(C)=CCCC(C)=CCCC(C)=CCCC(C)=CCCC(C)=CCOP(=O)(O)OP(=O)(O)O
- lipid A disaccharide (E. coli) (MNXM1370477; chebi:58466), C68H127N2O20P, charge -2, SMILES CCCCCCCCCCC[C@@H](O)CC(=O)N[C@H]1[C@H](OC[C@H]2O[C@H](OP(=O)([O-])[O-])[C@H](NC(=O)C[C@H](O)CCCCCCCCCCC)[C@@H](OC(=O)C[C@H](O)CCCCCCCCCCC)[C@@H]2O)O[C@H](CO)[C@@H](O)[C@@H]1OC(=O)C[C@H](O)CCCCCCCCCCC
- Fe(2+) (MNXM1370983; chebi:29033), Fe, charge 2, SMILES [Fe+2]
- Fe(3+) (MNXM1370984; chebi:29034), Fe, charge 3, SMILES [Fe+3]
- L-threonine (MNXM142; chebi:57926), C4H9NO3, charge 0, SMILES C[C@@H](O)[C@H]([NH3+])C(=O)[O-]
- Sulfoquinovosyldiacylglycerol (n-C16 0) (MNXM146235; biggM:sqdg160)
- 1,2-Diacyl-3-beta-D-galactosyl-sn-glycerol (n-C16 1) (MNXM146469; biggM:mgdg161)
- 1,2-Diacyl-3-beta-D-galactosyl-sn-glycerol (n-C16) (MNXM146470; biggM:mgdg160)
- 1,2-Diacyl-3-beta-D-galactosyl-sn-glycerol (n-C18 0) (MNXM146471; biggM:mgdg180)
- 1,2-Diacyl-3-beta-D-galactosyl-sn-glycerol (n-C18 1) (MNXM146472; biggM:mgdg181)
- 1,2-Diacyl-3-beta-D-galactosyl-sn-glycerol (n-C18 1) (MNXM146473; biggM:mgdg181_9)
- 1,2-Diacyl-3-beta-D-galactosyl-sn-glycerol (n-C18 2) (MNXM146474; biggM:mgdg182_9_12)
- 1,2-Diacyl-3-beta-D-galactosyl-sn-glycerol (n-C18 3) (MNXM146475; biggM:mgdg183_6_9_12)
- 1,2-Diacyl-3-beta-D-galactosyl-sn-glycerol (n-C18 3) (MNXM146476; biggM:mgdg183_9_12_15)
- 1,2-Diacyl-3-beta-D-galactosyl-sn-glycerol (n-C18 4) (MNXM146477; biggM:mgdg184_6_9_12_15)
- Digalactosyl-diacylglycerol(n-C16 1) (MNXM147087; biggM:dgdg161)
- Digalactosyl-diacylglycerol(n-C16) (MNXM147088; biggM:dgdg160)
- Digalactosyl-diacylglycerol(n-C18 0) (MNXM147089; biggM:dgdg180)
- Digalactosyl-diacylglycerol(n-C18 1) (MNXM147090; biggM:dgdg181)
- Digalactosyl-diacylglycerol(n-C18 1) (MNXM147091; biggM:dgdg181_9)
- Digalactosyl-diacylglycerol(n-C18 2) (MNXM147092; biggM:dgdg182_9_12)
- Digalactosyl-diacylglycerol(n-C18 3) (MNXM147093; biggM:dgdg183_6_9_12)
- Digalactosyl-diacylglycerol(n-C18 3) (MNXM147094; biggM:dgdg183_9_12_15)
- Digalactosyl-diacylglycerol(n-C18 4) (MNXM147095; biggM:dgdg184_6_9_12_15)
- Phosphatidylglycerol (dioctadec-6-9-12-15-tetraenoyl, n-C18 4) (MNXM147280; biggM:pg184_6_9_12_15)
- Phosphatidylglycerol (dioctadec-6-9-12-trienoyl, n-C18 3) (MNXM147281; biggM:pg183_6_9_12)
- Phosphatidylglycerol (dioctadec-9-12-15-trienoyl, n-C18 3) (MNXM147282; biggM:pg183_9_12_15)
- Phosphatidylglycerol (dioctadec-9-12-dienoyl, n-C18 2) (MNXM147283; biggM:pg182_9_12)
- Phosphatidylglycerol (dioctadec-9-enoyl, n-C18 1) (MNXM147284; biggM:pg181_9)
- Sulfoquinovosyldiacylglycerol (n-C16 1) (MNXM147312; biggM:sqdg161)
- Sulfoquinovosyldiacylglycerol (n-C18 0) (MNXM147313; biggM:sqdg180)
- Sulfoquinovosyldiacylglycerol (n-C18 1) (MNXM147314; biggM:sqdg181)
- Sulfoquinovosyldiacylglycerol (n-C18 1) (MNXM147315; biggM:sqdg181_9)
- Sulfoquinovosyldiacylglycerol (n-C18 2) (MNXM147316; biggM:sqdg182_9_12)
- Sulfoquinovosyldiacylglycerol (n-C18 3) (MNXM147317; biggM:sqdg183_6_9_12)
- Sulfoquinovosyldiacylglycerol (n-C18 3) (MNXM147318; biggM:sqdg183_9_12_15)
- Sulfoquinovosyldiacylglycerol (n-C18 4) (MNXM147319; biggM:sqdg184_6_9_12_15)
- L-valine (MNXM199; chebi:57762), C5H11NO2, charge 0, SMILES CC(C)[C@H]([NH3+])C(=O)[O-]
- Mn(2+) (MNXM2255; chebi:29035), Mn, charge 2, SMILES [Mn+2]
- heme b (MNXM249; chebi:60344), C34H30FeN4O4, charge -2, SMILES C=CC1=C(C)C2=CC3=C(C=C)C(C)=C4C=C5C(C)=C(CCC(=O)[O-])C6=[N+]5[Fe-2]5(N7C(=CC1=[N+]25)C(C)=C(CCC(=O)[O-])C7=C6)N43
- riboflavin (MNXM270; chebi:57986), C17H19N4O6, charge -1, SMILES CC1=C(C)C=C2C(=C1)N=C1C(=O)[N-]C(=O)N=C1N2C[C@H](O)[C@H](O)[C@H](O)CO
- (+)-alpha-tocopherol (MNXM2741; chebi:18145), C29H50O2, charge 0, SMILES CC1=C(O)C(C)=C2CC[C@@](C)(CCC[C@H](C)CCC[C@H](C)CCCC(C)C)OC2=C1C
- Na(+) (MNXM27; chebi:29101), Na, charge 1, SMILES [Na+]
- dATP (MNXM286; chebi:61404), C10H12N5O12P3, charge -4, SMILES NC1=NC=NC2=C1N=CN2[C@H]1C[C@H](O)[C@@H](COP(=O)([O-])OP(=O)([O-])OP(=O)([O-])[O-])O1
- glycine (MNXM29; chebi:57305), C2H5NO2, charge 0, SMILES [NH3+]CC(=O)[O-]
- chorismate (MNXM337; chebi:29748), C10H8O6, charge -2, SMILES C=C(O[C@@H]1C=C(C(=O)[O-])C=C[C@H]1O)C(=O)[O-]
- dGTP (MNXM344; chebi:61429), C10H12N5O13P3, charge -4, SMILES NC1=NC2=C(N=CN2[C@H]2C[C@H](O)[C@@H](COP(=O)([O-])OP(=O)([O-])OP(=O)([O-])[O-])O2)C(=O)N1
- echinenone (MNXM3591; chebi:4746), C40H54O, charge 0, SMILES CC1=C(/C=C/C(C)=C/C=C/C(C)=C/C=C/C=C(C)/C=C/C=C(C)/C=C/C2=C(C)C(=O)CCC2(C)C)C(C)(C)CCC1
- dCTP (MNXM360; chebi:61481), C9H12N3O13P3, charge -4, SMILES NC1=NC(=O)N([C@H]2C[C@H](O)[C@@H](COP(=O)([O-])OP(=O)([O-])OP(=O)([O-])[O-])O2)C=C1
- L-glutamine (MNXM37; chebi:58359), C5H10N2O3, charge 0, SMILES NC(=O)CC[C@H]([NH3+])C(=O)[O-]
- dTTP (MNXM394; chebi:37568), C10H13N2O14P3, charge -4, SMILES CC1=CN([C@H]2C[C@H](O)[C@@H](COP(=O)([O-])OP(=O)([O-])OP(=O)([O-])[O-])O2)C(=O)NC1=O
- ATP (MNXM3; chebi:30616), C10H12N5O13P3, charge -4, SMILES NC1=NC=NC2=C1N=CN2[C@@H]1O[C@H](COP(=O)([O-])OP(=O)([O-])OP(=O)([O-])[O-])[C@@H](O)[C@H]1O
- beta-tocopherol (MNXM4488; chebi:47771), C28H48O2, charge 0, SMILES CC1=C2O[C@](C)(CCC[C@H](C)CCC[C@H](C)CCCC(C)C)CCC2=C(C)C(O)=C1
- glutathione (MNXM490899; chebi:57925), C10H16N3O6S, charge -1, SMILES [NH3+][C@@H](CCC(=O)N[C@@H](CS)C(=O)NCC(=O)[O-])C(=O)[O-]
- delta-tocopherol (MNXM5121; chebi:47772), C27H46O2, charge 0, SMILES CC1=C2O[C@](C)(CCC[C@H](C)CCC[C@H](C)CCCC(C)C)CCC2=CC(O)=C1
- sulfate (MNXM58; chebi:16189), O4S, charge -2, SMILES O=S(=O)([O-])[O-]
- NADP(+) (MNXM5; chebi:58349), C21H25N7O17P3, charge -3, SMILES NC(=O)C1=CC=C[N+]([C@@H]2O[C@H](COP(=O)([O-])OP(=O)([O-])OC[C@H]3O[C@@H](N4C=NC5=C4N=CN=C5N)[C@H](OP(=O)([O-])[O-])[C@@H]3O)[C@@H](O)[C@H]2O)=C1
- Mg(2+) (MNXM653; chebi:18420), Mg, charge 2, SMILES [Mg+2]
- molybdate (MNXM726092; chebi:36264), MoO4, charge -2, SMILES O=[Mo](=O)([O-])[O-]
- CoA (MNXM727276; chebi:57287), C21H32N7O16P3S, charge -4, SMILES CC(C)(COP(=O)([O-])OP(=O)([O-])OC[C@H]1O[C@@H](N2C=NC3=C2N=CN=C3N)[C@H](O)[C@@H]1OP(=O)([O-])[O-])[C@@H](O)C(=O)NCCC(=O)NCCS
- L-isoleucine (MNXM728337; chebi:58045), C6H13NO2, charge 0, SMILES CC[C@H](C)[C@H]([NH3+])C(=O)[O-]
- Zn(2+) (MNXM729215; chebi:29105), Zn, charge 2, SMILES [Zn+2]
- NH4(+) (MNXM729302; chebi:28938), H4N, charge 1, SMILES [H][N+]([H])([H])[H]
- Cu(2+) (MNXM731166; chebi:29036), Cu, charge 2, SMILES [Cu+2]
- Phosphatidylglycerol (dioctadec-11-enoyl, n-C18:1) (MNXM731815; biggM:pg181), C42H78O10P, charge -1, SMILES CCCCCCC=CCCCCCCCCCC(=O)OCC(COP(=O)([O-])OCC(O)CO)OC(=O)CCCCCCCCCC=CCCCCCC
- Gamma-Tocopherol (MNXM733036; biggM:gtocophe)
- dipalmitoyl phosphatidylglycerol (MNXM734041; chebi:60724), C38H75O10P, charge 0, SMILES CCCCCCCCCCCCCCCC(=O)OCC(COP(=O)(O)OCC(O)CO)OC(=O)CCCCCCCCCCCCCCC
- Chlorophyll a (MNXM736583; biggM:cholphya)
- distearoyl phosphatidylglycerol (MNXM737492; chebi:61056), C42H83O10P, charge 0, SMILES CCCCCCCCCCCCCCCCCC(=O)OCC(COP(=O)(O)OCC(O)CO)OC(=O)CCCCCCCCCCCCCCCCC
- L-serine (MNXM737787; chebi:33384), C3H7NO3, charge 0, SMILES [NH3+][C@@H](CO)C(=O)[O-]
- Heme A (MNXM737850; keggC:C15670), C49H56FeN4O6, charge 0, SMILES C=CC1=C(C)/C2=C/C3=C(C(O)CC/C=C(\C)CC/C=C(\C)CCC=C(C)C)C(C)=C4/C=C5\N=C(/C=C6C(/CCC(=O)O)=C(C)/C(=C/C1=N2)N/6[Fe]N43)C(CCC(=O)O)=C5C=O
- L-cysteine (MNXM738068; chebi:35235), C3H7NO2S, charge 0, SMILES [NH3+][C@@H](CS)C(=O)[O-]
- Glycogen (MNXM738130; biggM:glycogen), C24H42O21, charge 0, SMILES OCC1OC(OC2C(CO)OC(OC3C(CO)OC(OC4C(CO)OC(O)C(O)C4O)C(O)C3O)C(O)C2O)C(O)C(O)C1O
- NADPH (MNXM738702; chebi:57783), C21H26N7O17P3, charge -4, SMILES NC(=O)C1=CN([C@@H]2O[C@H](COP(=O)([O-])OP(=O)([O-])OC[C@H]3O[C@@H](N4C=NC5=C4N=CN=C5N)[C@H](OP(=O)([O-])[O-])[C@@H]3O)[C@@H](O)[C@H]2O)C=CC1
- L-methionine (MNXM738804; chebi:57844), C5H11NO2S, charge 0, SMILES CSCC[C@H]([NH3+])C(=O)[O-]
- L-arginine (MNXM739527; chebi:32682), C6H15N4O2, charge 1, SMILES NC(=[NH2+])NCCC[C@H]([NH3+])C(=O)[O-]
- Phosphatidylglycerol (dihexadec-9-enoyl, n-C16:1) (MNXM739991; biggM:pg161), C38H70O10P, charge -1, SMILES CCCCCCC=CCCCCCCCC(=O)OCC(COP(=O)([O-])OCC(O)CO)OC(=O)CCCCCCCC=CCCCCCC
- L-glutamate (MNXM741173; chebi:29985), C5H8NO4, charge -1, SMILES [NH3+][C@@H](CCC(=O)[O-])C(=O)[O-]
- L-tryptophan (MNXM741553; chebi:57912), C11H12N2O2, charge 0, SMILES [NH3+][C@@H](CC1=CNC2=C1C=CC=C2)C(=O)[O-]
- L-phenylalanine (MNXM741664; chebi:58095), C9H11NO2, charge 0, SMILES [NH3+][C@@H](CC1=CC=CC=C1)C(=O)[O-]
- L-tyrosine (MNXM76; chebi:58315), C9H11NO3, charge 0, SMILES [NH3+][C@@H](CC1=CC=C(O)C=C1)C(=O)[O-]
- NAD(+) (MNXM8; chebi:57540), C21H26N7O14P2, charge -1, SMILES NC(=O)C1=CC=C[N+]([C@@H]2O[C@H](COP(=O)([O-])OP(=O)([O-])OC[C@H]3O[C@@H](N4C=NC5=C4N=CN=C5N)[C@H](O)[C@@H]3O)[C@@H](O)[C@H]2O)=C1
- Co(2+) (MNXM90960; chebi:48828), Co, charge 2, SMILES [Co+2]
- K(+) (MNXM95; chebi:29103), K, charge 1, SMILES [K+]
- H2O (WATER; mnx:WATER), H2O, charge 0, SMILES [H]O[H]

The same reaction in each source database:
- BiGG BIOMASS_Ec_SynAuto_1 (Autotrophic Biomass Growth): 53.35 ADP C10H12N5O10P2 [cytosol] + 53.35 H+ [cytosol] + 53.3462 Phosphate [cytosol] + 0.63107 Diphosphate [cytosol] = BIOMASS [cytosol] + 0.000223 10-Formyltetrahydrofolate [cytosol] + 0.000223 5-Methyltetrahydrofolate [cytosol] + 0.000279 Acetyl-CoA [cytosol] + 0.000223 Adenosylcobalamin [cytosol] + 0.39075 L-Alanine [cytosol] + 0.000223 S-Adenosyl-L-methionine [cytosol] + 0.23195 L-Arginine [cytosol] + 0.18658 L-Asparagine [cytosol] + 0.23149 L-Aspartate [cytosol] + 53.4862 ATP C10H12N5O13P3 [cytosol] + 0.004512 Calcium [cytosol] + 0.000223 Chorismate [cytosol] + 0.0001675 Coenzyme A [cytosol] + 0.0030293 Co2+ [cytosol] + 0.1241 CTP C9H12N3O14P3 [cytosol] + 0.003008 Copper [cytosol] + 0.045834 L-Cysteine [cytosol] + 0.026311 DATP C10H12N5O12P3 [cytosol] + 0.024022 DCTP C9H12N3O13P3 [cytosol] + 0.024092 DGTP C10H12N5O13P3 [cytosol] + 0.026402 DTTP C10H13N2O14P3 [cytosol] + 0.0002233 Flavin adenine dinucleotide oxidized [cytosol] + 0.006816 Fe2+ mitochondria [cytosol] + 0.006816 Iron (Fe3+) [cytosol] + 0.25602 L-Glutamine [cytosol] + 0.27871 L-Glutamate [cytosol] + 0.33982 Glycine [cytosol] + 0.21031 Glycogen C6H10O5 [cytosol] + 0.000223 Reduced glutathione [cytosol] + 0.13259 GTP C10H12N5O14P3 [cytosol] + 48.7499 H2O H2O [cytosol] + 0.000223 Heme O C49H56FeN4O5 [cytosol] + 0.085649 L-Histidine [cytosol] + 0.28889 L-Isoleucine [cytosol] + 0.1692 Potassium [cytosol] + 0.52501 L-Leucine [cytosol] + 0.025228 Lipid A Disaccharide [cytosol] + 0.1926 L-Lysine [cytosol] + 3.1267e-05 Malonyl CoA C24H33N7O19P3S [cytosol] + 0.090279 L-Methionine [cytosol] + 0.0075733 Magnesium [cytosol] + 0.0002233 5,10-Methylenetetrahydrofolate [cytosol] + 0.003029 Manganese [cytosol] + 0.0030293 Molybdate [cytosol] + 0.003787 Sodium [cytosol] + 0.0017867 Nicotinamide adenine dinucleotide [cytosol] + 4.4667e-05 Nicotinamide adenine dinucleotide - reduced [cytosol] + 0.00011167 Nicotinamide adenine dinucleotide phosphate [cytosol] + 0.000335 Nicotinamide adenine dinucleotide phosphate - reduced [cytosol] + 0.01136 Ammonium [cytosol] + 0.0079965 Phosphatidylglycerol (dihexadecanoyl, n-C16:0) [cytosol] + 0.00013632 Phosphatidylglycerol (dihexadec-9-enoyl, n-C16:1) [cytosol] + 0.00027416 Phosphatidylglycerol (dioctadecanoyl, n-C18:0) [cytosol] + 0.00051025 Phosphatidylglycerol (dioctadec-11-enoyl, n-C18:1) [cytosol] + 0.18473 L-Phenylalanine [cytosol] + 0.00022333 Protoheme C34H30FeN4O4 [cytosol] + 0.23611 L-Proline [cytosol] + 0.03327 Putrescine [cytosol] + 0.00022333 Riboflavin C17H20N4O6 [cytosol] + 0.26713 L-Serine [cytosol] + 0.003787 Sulfate [cytosol] + 0.0067443 Spermidine [cytosol] + 9.8267e-05 Succinyl-CoA [cytosol] + 0.00022333 5,6,7,8-Tetrahydrofolate [cytosol] + 0.25278 L-Threonine [cytosol] + 0.071297 L-Tryptophan [cytosol] + 0.13426 L-Tyrosine [cytosol] + 5.353e-05 Undecaprenyl diphosphate [cytosol] + 0.13735 UTP C9H11N2O15P3 [cytosol] + 0.31019 L-Valine [cytosol] + 0.003008 Zinc [cytosol] + 0.000223 Heme A C49H55FeN4O6 [cytosol] + 0.0034222 Beta-Carotene [cytosol] + 0.0029056 Zeaxanthin [cytosol] + 0.0025182 Echinenone [cytosol] + 0.021191 Chlorophyll a [cytosol] + 0.030329 1,2-Diacyl-3-beta-D-galactosyl-sn-glycerol (n-C16) [cytosol] + 0.020767 Digalactosyl-diacylglycerol(n-C16) [cytosol] + 0.0017653 1,2-Diacyl-3-beta-D-galactosyl-sn-glycerol (n-C16 1) [cytosol] + 0.0015338 Digalactosyl-diacylglycerol(n-C16 1) [cytosol] + 7.8137e-05 1,2-Diacyl-3-beta-D-galactosyl-sn-glycerol (n-C18 0) [cytosol] + 0.0003552 Digalactosyl-diacylglycerol(n-C18 0) [cytosol] + 0.00072349 1,2-Diacyl-3-beta-D-galactosyl-sn-glycerol (n-C18 1) [cytosol] + 0.00046418 Digalactosyl-diacylglycerol(n-C18 1) [cytosol] + 0.00072349 1,2-Diacyl-3-beta-D-galactosyl-sn-glycerol (n-C18 1) [cytosol] + 0.00046418 Digalactosyl-diacylglycerol(n-C18 1) [cytosol] + 0.0096572 1,2-Diacyl-3-beta-D-galactosyl-sn-glycerol (n-C18 2) [cytosol] + 0.0053017 Digalactosyl-diacylglycerol(n-C18 2) [cytosol] + 0.014397 1,2-Diacyl-3-beta-D-galactosyl-sn-glycerol (n-C18 3) [cytosol] + 0.011532 Digalactosyl-diacylglycerol(n-C18 3) [cytosol] + 7.2349e-05 1,2-Diacyl-3-beta-D-galactosyl-sn-glycerol (n-C18 3) [cytosol] + 0.00015136 Digalactosyl-diacylglycerol(n-C18 3) [cytosol] + 0.00043409 1,2-Diacyl-3-beta-D-galactosyl-sn-glycerol (n-C18 4) [cytosol] + 0.00062563 Digalactosyl-diacylglycerol(n-C18 4) [cytosol] + 0.0016142 Gamma-Carotene [cytosol] + 0.00051025 Phosphatidylglycerol (dioctadec-9-enoyl, n-C18 1) [cytosol] + 0.0051823 Phosphatidylglycerol (dioctadec-9-12-dienoyl, n-C18 2) [cytosol] + 1e-06 Phosphatidylglycerol (dioctadec-6-9-12-trienoyl, n-C18 3) [cytosol] + 0.0012947 Phosphatidylglycerol (dioctadec-9-12-15-trienoyl, n-C18 3) [cytosol] + 1e-06 Phosphatidylglycerol (dioctadec-6-9-12-15-tetraenoyl, n-C18 4) [cytosol] + 0.023887 Sulfoquinovosyldiacylglycerol (n-C16 0) [cytosol] + 0.0027596 Sulfoquinovosyldiacylglycerol (n-C16 1) [cytosol] + 0.00025246 Sulfoquinovosyldiacylglycerol (n-C18 3) [cytosol] + 0.00052434 Sulfoquinovosyldiacylglycerol (n-C18 0) [cytosol] + 0.0030684 Sulfoquinovosyldiacylglycerol (n-C18 1) [cytosol] + 0.0030684 Sulfoquinovosyldiacylglycerol (n-C18 1) [cytosol] + 0.0081564 Sulfoquinovosyldiacylglycerol (n-C18 2) [cytosol] + 0.00034956 Sulfoquinovosyldiacylglycerol (n-C18 3) [cytosol] + 1e-06 Sulfoquinovosyldiacylglycerol (n-C18 4) [cytosol] + 1.4478e-05 Gamma-Tocopherol [cytosol] + 0.00026324 Alpha-Tocopherol [cytosol] + 0.00022376 Delta-Tocopherol [cytosol] + 1.4478e-05 Beta-Tocopherol [cytosol] + 0.0016444 Phylloquinone [cytosol] + 0.025228 Peptidoglycan [periplasm]
